Proposed network for AhR-Src-STAT3-IL-10 signaling pathway in inflammatory macrophages
Aryl Hydrocarbon Receptor Promotes IL-10 Expression in Inflammatory Macrophages Through Src-STAT3 Signaling Pathway. Junyu Zhu, et al. Front Immunol. 2018;9:2033. PMC6156150, F7

Proposed network for AhR-Src-STAT3-IL-10 signaling pathway in inflammatory macrophages. AhR expression is highly enhanced in LPS-induced inflammatory macrophages via the NF-κB pathway. AhR binds to the IL-10-promoter, but does not affect the transcriptional activity of IL-10. Increased AhR in the cytoplasm upregulates the tyrosine phosphorylation of Src, which can be suppressed by selective Src inhibitors (PP2 and dasatinib). STAT3 is also activated by phosphorylation of tyrosine 705, triggered by Src tyrosine kinase and suppressed by selective STAT3 inhibitors (cryptotanshinone and BP-1-102). STAT3 activation is independent of IL-10 autocrine feedback, Akt/mTOR, and MAPK pathways. The activated signaling pathway promotes LPS-induced IL-10 expression. Overall, AhR-associated Src activity is responsible for the tyrosine phosphorylation of STAT3 and IL-10 expression in LPS-induced inflammatory macrophages.

Possible Homo sapiens genes, matched automatically to the figure's text: TLR4, CD14, SRC, MYD88, AHR, STAT3
Possible Mus musculus genes, matched automatically to the figure's text: Cd14, Src, Myd88, Ahr, Stat3
